D-Alanine metabolism in Rickettsia helvetica
Subsystem of Lesiczka2024 - Genome-scale metabolic model of Rickettsia helvetica (BioModels MODEL2404170002), a genome-scale metabolic model of Rickettsia helvetica. It holds 2 reactions and 2 genes.
The model assigns no subsystems; reactions are grouped by the KEGG pathway of their KEGG reaction, so a group may be only a fragment of its pathway.

reaction | equation | compartment | EC | gene rule | PMID
Alanine racemase | L-Alanine <=> D-Alanine | cytosol | 5.1.1.1 | Ir9_Rh_00689 | -
D-alanine-D-alanine ligase (reversible) | 2 D-Alanine + ATP <=> ADP + D-Alanyl-D-alanine + H+ + Phosphate | cytosol | 6.3.2.4 | Ir9_Rh_00917 | -